pyruvate dehydrogenase (acetyl-transferring) (EC 1.2.4.1): catalytic mechanism

Pyruvate decarboxylase (E1) catalyzes the first two reactions of the four involved in oxidative decarboxylation of pyruvate by the pyruvate dehydrogenase (PDH) multienzyme complex. It requires thiamin diphosphate to bring about the decarboxylation of pyruvate, which is followed by the reductive acetylation of a lipoyl group covalently bound to the N(6) amino group of a lysine residue in the second catalytic component, a dihydrolipoyl acetyltransferase (E2). The lipoamide is covalently bound to dihydrolipoamide acetyltransferase (the second catalytic component of the Pyruvate Dehydrogenase Complex) forming (dihydrolipoyllysine-residue acetyltransferase) lipoyllysine [PMID:12795594]. The enzyme consists of two catalytic sites, each providing TDP (thiamine diphosphate) and magnesium as cofactors and each formed on the interface between the aplha and beta subunits [PMID:12651851].
Reference protein: Pyruvate dehydrogenase E1 component subunit beta, pdhB (P21874) of Geobacillus stearothermophilus (Bacillus stearothermophilus); Pyruvate dehydrogenase E1 component subunit alpha, pdhA (P21873) of Geobacillus stearothermophilus (Bacillus stearothermophilus)
Reaction: pyruvate (CHEBI:15361) + N(6)-[(R)-lipoyl]-L-lysine residue (CHEBI:83099) + hydron (CHEBI:15378) => carbon dioxide (CHEBI:16526) + N(6)-[(R)-S(8)-acetyldihydrolipoyl]-L-lysine residue (CHEBI:83111)

Mechanism proposal 1 (rating 3 of 3): The TPP (thiamine diphosphate) cofactor is activated by the formation of an ionic N1'-H...O bond between the N1' atom of the aminopyrimidine ring of the cofactor and the OG of the intrinsic Glu59, resulting in the transfer of a negative charge from the protein to the cofactor. This transfer then imposes an active V-conformation that brings the N4' atom of the cofactor to the distance required for the intramolecular C2-H...N4' hydrogen bond with the thiazolium C2 atom. This initial activation is then followed by abstraction of the proton from the C2 atom. The resulting carbanion of thiamine diphosphate initiates a nucleophilic attack on the carbonyl carbon of pyruvate in an addition reaction. The puruvate is now covalently attached to the activated TPP. His271C donates a proton to the newly formed oxyanion. The covalently bound pyruvate undergoes decarboxylation and the carbanion formed initiates a nucleophilic attack on the second substrate (lipoamide) in an addition reaction with concomitant deprotonation of His128. Lipoamide is covalently bound to dihydrolipoamide acetyltransferase (the second catalytic component of the Pyruvate Dehydrogenase Complex) forming [dihydrolipoyllysine-residue acetyltransferase] lipoyllysine. His271C deprotonates the hydroxyl in an elimination which reforms the carbanionic form of ThDP and produces the N6-[(R)-S8-acetyldihydrolipoyl]-L-lysine residue product. Finally, the carbanion of the thiamine diphosphate cofactor deprotonates the adjacent amine, which initiates double bond rearrangement that results in the deprotonation of Glu59 and a bulk solvent molecule retruns His128 to its starting protonation state.
Step 1. Glu59 deprotonates the thiamine diphosphate cofactor, which initiates double bond rearrangement that results in the deprotonation of the N=CH-S group, activating the cofactor.
Step 2. The carbanion of thiamine diphosphate initiates a nucleophilic attack on the carbonyl carbon of pyruvate in an addition reaction
Step 3. The oxyanion formed deprotonates His271C
Step 4. The covalently bound intermediate undergoes decarboxylation.
Step 5. The carbanion formed by decarboxylation initiates a nucleophilic attack on the second substrate in an addition reaction with concomitant deprotonation of His128.
Step 6. His271C deprotonates the hydroxyl in an elimination which reforms the carbanionic form of ThDP and produces the second product.
Step 7. The carbanion of the thiamine diphosphate cofactor deprotonates the adjacent amine, which initiates double bond rearrangement that results in the deprotonation of Glu59.
Step 8. His128 deprotonates water in an inferred return step.
Chemical components: bimolecular nucleophilic addition, native state of cofactor regenerated, intermediate terminated, inferred reaction step, overall product formed, bimolecular elimination, native state of enzyme regenerated, unimolecular elimination by the conjugate base, intermediate collapse, cofactor used, decarboxylation, overall reactant used, intermediate formation, proton transfer
References: Structural Basis for Flip-Flop Action of Thiamin Pyrophosphate-dependent Enzymes Revealed by Human Pyruvate Dehydrogenase (PMID:12651851); Sixty years of thiamin diphosphate biochemistry (PMID:9655906); Activation of thiamin diphosphate in enzymes (PMID:9655909); Crystal structure of 2-oxoisovalerate and dehydrogenase and the architecture of 2-oxo acid dehydrogenase multienzyme complexes. (PMID:10426958); Reaction Mechanism of the Heterotetrameric (α2β2) E1 Component of 2-Oxo Acid Dehydrogenase Multienzyme Complexes† (PMID:12795594); Theoretical Study of the Catalytic Mechanism of E1 Subunit of Pyruvate Dehydrogenase Multienzyme Complex fromBacillus stearothermophilus (PMID:24171427)

Catalytic residues:
- Glu60 (Glu59 in PDB 1w85 chain B, CATH 3.40.50.970): proton acceptor, proton donor
- His129 (His128 in PDB 1w85 chain B, CATH 3.40.50.970): proton acceptor, proton donor
- Arg268 (Arg267 in PDB 1w85 chain C, CATH 3.40.50.970): electrostatic stabiliser, hydrogen bond donor
- His272 (His271 in PDB 1w85 chain C, CATH 3.40.50.970): electrostatic stabiliser, hydrogen bond acceptor, hydrogen bond donor, proton acceptor, proton donor
- Tyr282 (Tyr281 in PDB 1w85 chain C, CATH 3.40.50.970): electrostatic stabiliser, hydrogen bond donor
